Curated chemical-gene interactions, Comparative Toxicogenomics Database
Organism: organism not stated

The compound results in decreased activity of protein:
- CXCL8 (PMID 15974585)
- CXCR2 (PMID 15840022)

The compound binds to protein:
- CXCR1 (PMID 15974585)

Interactions in context:
- the compound binds to and results in decreased activity of CXCR1 protein (PMID 16164828)
- the compound binds to and results in decreased activity of CXCR2 protein (PMID 15282370, 16164828)

Compound: reparixin (MeSH C490707)
